norethindrone-4 beta,5 beta-epoxide
Rattus norvegicus, Comparative Toxicogenomics Database, MeSH C022959

Effects on cell and tissue processes:
- norethindrone-4 beta,5 beta-epoxide results in increased cell death, in Cell Line (PMID 7379214)
- norethindrone-4 beta,5 beta-epoxide results in increased cell death, in Hepatocytes (PMID 7379214)
